iDPM21RW: Model of Dolosigranulum pigrum 83VPs KB5 (BioModels MODEL2012220003): Purine metabolism - Dolosigranulum pigrum
Organism: Dolosigranulum pigrum
60 reactions and 36 genes.

1. 2',3'-cyclic-nucleotide phosphodiesterase (AMP) (periplasm), EC 3.1.4.16
   2',3'-Cyclic AMP + H2O => 3'-AMP + H+  (periplasm)
   Genes: WP_143333159.1

2. 3'-nucleotidase (AMP) (periplasm), EC 3.1.3.6
   3'-AMP + H2O => Adenosine + Phosphate  (periplasm)
   Genes: WP_143333159.1

3. 2',3'-cyclic-nucleotide phosphodiesterase (GMP) (periplasm), EC 3.1.4.16
   2',3'-Cyclic GMP + H2O => 3'-GMP + H+  (periplasm)
   Genes: WP_143333159.1

4. 3'-nucleotidase (GMP) (periplasm), EC 3.1.3.6
   3'-GMP + H2O => Guanosine + Phosphate  (periplasm)
   Genes: WP_143333159.1

5. 3  nucleotidase  3  AMP, EC 3.1.3.6
   H2O + 3'-AMP => Adenosine + Phosphate  (cytosol)
   Genes: WP_143333026.1

6. Adenosine kinase, EC 2.7.1.20, 2.7.1.74
   Adenosine + ATP => ADP + AMP + H+  (cytosol)
   Genes: WP_040376958.1

7. Adenosine hydrolase, EC 3.2.2.1, 3.2.2.7, 3.2.2.8
   Adenosine + H2O => Adenine + D-Ribose  (cytosol)
   Genes: WP_143333116.1

8. Adenine phosphoribosyltransferase, EC 2.4.2.8, 2.4.2.7
   Adenine + 5-Phospho-alpha-D-ribose 1-diphosphate => AMP + Diphosphate  (cytosol)
   Genes: WP_004635806.1 or WP_111949128.1

9. Purine-nucleoside phosphorylase (Adenosine), EC 2.4.2.1
   Adenosine + Phosphate <=> Adenine + Alpha-D-Ribose 1-phosphate  (cytosol)
   Genes: WP_004636113.1

10. Purine-nucleoside phosphorylase (Deoxyadenosine), EC 2.4.2.1
   Deoxyadenosine + Phosphate <=> 2-Deoxy-D-ribose 1-phosphate + Adenine  (cytosol)
   Genes: WP_004636113.1

11. Purine-nucleoside phosphorylase (Deoxyguanosine), EC 2.4.2.4, 2.4.2.1
   Deoxyguanosine + Phosphate <=> 2-Deoxy-D-ribose 1-phosphate + Guanine  (cytosol)
   Genes: WP_004636113.1

12. Purine-nucleoside phosphorylase (Deoxyinosine), EC 2.4.2.4, 2.4.2.1
   Deoxyinosine + Phosphate <=> 2-Deoxy-D-ribose 1-phosphate + Hypoxanthine  (cytosol)
   Genes: WP_004636113.1

13. Hypoxanthine phosphoribosyltransferase (Hypoxanthine), EC 2.4.2.8
   Hypoxanthine + 5-Phospho-alpha-D-ribose 1-diphosphate => IMP + Diphosphate  (cytosol)
   Genes: WP_040376904.1

14. Adenylosuccinate synthase, EC 6.3.4.4
   L-Aspartate + GTP + IMP => N6-(1,2-Dicarboxyethyl)-AMP + GDP + 2 H+ + Phosphate  (cytosol)
   Genes: WP_143333742.1

15. Adenylsuccinate lyase, EC 4.3.2.2
   N6-(1,2-Dicarboxyethyl)-AMP <=> AMP + Fumarate  (cytosol)
   Genes: WP_143332966.1

16. IMP cyclohydrolase, EC 2.1.2.3, 3.5.4.10
   H2O + IMP <=> 5-Formamido-1-(5-phospho-D-ribosyl)imidazole-4-carboxamide  (cytosol)

17. IMP dehydrogenase, EC 1.1.1.205
   H2O + IMP + NAD+ => H+ + NADH + Xanthosine 5'-phosphate  (cytosol)
   Genes: WP_004635596.1

18. GMP synthase, EC 6.3.5.2
   ATP + L-Glutamine + H2O + Xanthosine 5'-phosphate => AMP + L-Glutamate + GMP + 2 H+ + Diphosphate  (cytosol)
   Genes: WP_143333909.1

19. Guanylate kinase (GMP:ATP), EC 2.7.4.8
   ATP + GMP <=> ADP + GDP  (cytosol)
   Genes: WP_040376840.1 or WP_111949202.1 or WP_143333243.1

20. GMP reductase, EC 1.7.1.7
   GMP + 2 H+ + NADPH => IMP + NADP+ + Ammonium  (cytosol)
   Genes: WP_111973827.1

21. 5'-nucleotidase (IMP), EC 3.1.3.5, 3.1.3.99
   H2O + IMP => Inosine + Phosphate  (cytosol)
   Genes: WP_143333026.1

22. Inosine hydrolase, EC 3.2.2.1, 3.2.2.2, 3.2.2.8
   H2O + Inosine => Hypoxanthine + D-Ribose  (cytosol)
   Genes: WP_143333116.1

23. Purine-nucleoside phosphorylase (Inosine), EC 2.4.2.15, 2.4.2.1
   Inosine + Phosphate <=> Hypoxanthine + Alpha-D-Ribose 1-phosphate  (cytosol)
   Genes: WP_004636113.1

24. Purine-nucleoside phosphorylase (Guanosine), EC 2.4.2.15, 2.4.2.1
   Guanosine + Phosphate <=> Guanine + Alpha-D-Ribose 1-phosphate  (cytosol)
   Genes: WP_004636113.1

25. Guanine phosphoribosyltransferase, EC 2.4.2.8, 2.4.2.22, 2.4.2.7
   Guanine + 5-Phospho-alpha-D-ribose 1-diphosphate => GMP + Diphosphate  (cytosol)
   Genes: WP_004635806.1 or WP_040376904.1 or WP_111949128.1

26. 5'-nucleotidase (GMP), EC 3.1.3.5
   GMP + H2O => Guanosine + Phosphate  (cytosol)
   Genes: WP_143333026.1

27. Purine-nucleoside phosphorylase (Xanthosine), EC 2.4.2.1, 2.4.2.-
   Phosphate + Xanthosine <=> Alpha-D-Ribose 1-phosphate + Xanthine  (cytosol)
   Genes: WP_004636113.1

28. Xanthine phosphoribosyltransferase, EC 2.4.2.8, 2.4.2.22
   5-Phospho-alpha-D-ribose 1-diphosphate + Xanthine => Diphosphate + Xanthosine 5'-phosphate  (cytosol)
   Genes: WP_004636939.1

29. 5'-nucleotidase (XMP), EC 3.1.3.5
   H2O + Xanthosine 5'-phosphate => Phosphate + Xanthosine  (cytosol)
   Genes: WP_143333026.1

30. Xanthosine hydrolase, EC 3.2.2.1
   H2O + Xanthosine => D-Ribose + Xanthine  (cytosol)
   Genes: WP_143333116.1

31. 3  nucleotidase  guanosine 3  phosphate, EC 3.1.3.6
   H2O + 3'-GMP => Guanosine + Phosphate  (cytosol)
   Genes: WP_143333026.1

32. Adenylate kinase, EC 2.7.4.3
   AMP + ATP <=> 2 ADP  (cytosol)
   Genes: WP_004635009.1

33. AICART2, EC 6.3.4.23
   5-Amino-1-(5-Phospho-D-ribosyl)imidazole-4-carboxamide + ATP + Formate => ADP + 5-Formamido-1-(5-phospho-D-ribosyl)imidazole-4-carboxamide + Phosphate  (cytosol)

34. Carbamate kinase, EC 2.7.2.2
   ATP + CO2 + Ammonium <=> ADP + Carbamoyl phosphate + 2 H+  (cytosol)
   Genes: WP_004634731.1

35. Glutamine phosphoribosyldiphosphate amidotransferase, EC 2.4.2.14
   L-Glutamine + H2O + 5-Phospho-alpha-D-ribose 1-diphosphate => L-Glutamate + Diphosphate + 5-Phospho-beta-D-ribosylamine  (cytosol)

36. Phosphoribosylglycinamide synthase, EC 6.3.4.13
   ATP + Glycine + 5-Phospho-beta-D-ribosylamine <=> ADP + N1-(5-Phospho-D-ribosyl)glycinamide + H+ + Phosphate  (cytosol)

37. GTP diphosphokinase, EC 2.7.6.5
   ATP + GTP => AMP + Guanosine 3'-diphosphate 5'-triphosphate + H+  (cytosol)
   Genes: WP_004636717.1 or WP_111950634.1

38. 5'-nucleotidase (AMP), EC 3.1.3.5
   AMP + H2O => Adenosine + Phosphate  (cytosol)
   Genes: WP_143333026.1

39. Nucleoside-triphosphatase (ATP), EC 3.6.4.13, 3.6.3.44, 3.6.4.12, 3.6.3.43, 3.6.4.11, 3.6.3.42, 3.6.4.10, 3.6.3.49, 3.6.3.48, 3.6.3.47, 3.6.3.46, 3.6.3.52, 3.6.3.51, 3.6.3.50, 3.6.3.12, 3.6.4.1, 3.6.3.11, 3.6.4.2, 3.6.3.10, 3.6.3.54, 3.6.4.3, 3.6.3.53, 3.6.4.4, 3.6.3.16, 3.6.4.5, 3.6.3.15, 3.6.4.6, 3.6.3.14, 3.6.4.7, 3.6.4.8, 3.6.4.9, 3.6.3.19, 3.6.3.18, 3.6.3.17, 3.6.3.23, 3.6.3.22, 3.6.3.21, 3.6.3.20, 3.6.3.27, 3.6.3.26, 3.6.3.25, 3.6.3.24, 3.6.3.29, 3.6.3.28, 3.6.3.30, 3.6.3.2, 3.6.3.34, 3.6.1.5, 3.6.3.3, 3.6.3.33, 3.6.3.32, 3.6.3.4, 3.6.3.31, 3.6.3.5, 3.6.1.8, 3.6.3.38, 3.6.3.6, 3.6.3.37, 3.6.3.7, 3.6.3.36, 3.6.3.8, 3.6.3.35, 3.6.3.9, 3.6.1.15, 3.6.3.39, 3.6.3.41, 3.6.3.40, 3.6.1.3, 3.6.3.1
   ATP + H2O => ADP + H+ + Phosphate  (cytosol)
   Genes: WP_112788284.1 or WP_143332953.1 or WP_143333288.1

40. Nucleoside-triphosphatase (ITP), EC 3.6.1.5, 3.6.1.-
   H2O + ITP => H+ + IDP + Phosphate  (cytosol)
   Genes: WP_143333288.1

41. Nucleoside-triphosphatase (GTP), EC 3.6.1.5, 3.6.5.1, 3.6.5.2, 3.6.5.3, 3.6.5.4, 3.6.5.5, 3.6.5.6, 3.6.1.15
   GTP + H2O => GDP + H+ + Phosphate  (cytosol)
   Genes: WP_143333288.1

42. Nucleoside triphosphate pyrophosphorylase (ditp), EC 3.6.1.66, 3.6.1.-
   DITP + H2O => DIMP + H+ + Diphosphate  (cytosol)
   Genes: WP_112790127.1 or WP_143333176.1

43. Nucleoside triphosphate pyrophosphorylase (xtp), EC 3.6.1.66, 3.6.1.-
   H2O + XTP => H+ + Diphosphate + Xanthosine 5'-phosphate  (cytosol)
   Genes: WP_112790127.1

44. Nucleoside triphosphate pyrophosphorylase (gtp), EC 3.6.1.8, 3.6.1.9, 3.6.1.-
   GTP + H2O => GMP + H+ + Diphosphate  (cytosol)
   Genes: WP_143333176.1

45. Nucleoside triphosphate pyrophosphorylase (atp), EC 3.6.1.8, 3.6.1.9
   ATP + H2O => AMP + H+ + Diphosphate  (cytosol)
   Genes: WP_143333176.1

46. Nucleoside triphosphate pyrophosphorylase (itp), EC 3.6.1.8, 3.6.1.9, 3.6.1.-
   H2O + ITP => H+ + IMP + Diphosphate  (cytosol)
   Genes: WP_143333176.1

47. Pyruvate kinase, EC 2.7.1.40
   ADP + H+ + Phosphoenolpyruvate => ATP + Pyruvate  (cytosol)
   Genes: WP_004635767.1

48. Ribonucleoside-diphosphate reductase (ADP), EC 1.17.4.1
   ADP + Reduced thioredoxin => DADP + H2O + Oxidized thioredoxin  (cytosol)
   Genes: WP_004635433.1 or WP_004635878.1 or WP_040377069.1 or (WP_004635429.1 and WP_143333802.1)

49. Deoxyadenylate kinase, EC 2.7.4.13, 2.7.4.11, 2.7.4.3
   ATP + DAMP <=> ADP + DADP  (cytosol)
   Genes: WP_004635009.1 or WP_112787483.1

50. Ribonucleoside-diphosphate reductase (GDP), EC 1.17.4.1
   GDP + Reduced thioredoxin => DGDP + H2O + Oxidized thioredoxin  (cytosol)
   Genes: WP_004635878.1 or WP_040377069.1 or (WP_004635429.1 and WP_143333802.1) or (WP_004635433.1 and WP_143333802.1)

51. Deoxyguanylate kinase (dGMP:ATP), EC 2.7.4.13, 2.7.4.12, 2.7.4.8
   ATP + DGMP <=> ADP + DGDP  (cytosol)
   Genes: WP_040376840.1 or WP_111949202.1 or WP_143333243.1

52. Ribonucleoside triphosphate reductase  ATP, EC 1.17.4.2
   ATP + Reduced thioredoxin => DATP + H2O + Oxidized thioredoxin  (cytosol)
   Genes: WP_143333860.1

53. Ribonucleoside triphosphate reductase  GTP, EC 1.17.4.2
   GTP + Reduced thioredoxin => DGTP + H2O + Oxidized thioredoxin  (cytosol)
   Genes: WP_143333860.1

54. Nucleoside triphosphate pyrophosphorylase (dgtp), EC 3.6.1.9, 3.6.1.-, 3.6.1.19
   DGTP + H2O => DGMP + H+ + Diphosphate  (cytosol)
   Genes: WP_143333176.1

55. 5'-nucleotidase (dGMP), EC 3.1.3.89, 3.1.3.5
   DGMP + H2O => Deoxyguanosine + Phosphate  (cytosol)
   Genes: WP_112788087.1 or WP_143333026.1

56. Sulfate adenylyltransferase, EC 2.7.7.4
   ATP + H+ + Sulfate => Adenosine 5'-phosphosulfate + Diphosphate  (cytosol)
   Genes: WP_004635545.1

57. Adenylyl-sulfate kinase, EC 2.7.1.25
   Adenosine 5'-phosphosulfate + ATP => ADP + H+ + 3'-Phosphoadenylyl sulfate  (cytosol)

58. ATP maintenance requirement, EC 3.6.4.13, 3.6.3.44, 3.6.4.12, 3.6.3.43, 3.6.4.11, 3.6.3.42, 3.6.4.10, 3.6.3.49, 3.6.3.48, 3.6.3.47, 3.6.3.46, 3.6.3.52, 3.6.3.51, 3.6.3.50, 3.6.3.12, 3.6.4.1, 3.6.3.11, 3.6.4.2, 3.6.3.10, 3.6.3.54, 3.6.4.3, 3.6.3.53, 3.6.4.4, 3.6.3.16, 3.6.4.5, 3.6.3.15, 3.6.4.6, 3.6.3.14, 3.6.4.7, 3.6.4.8, 3.6.4.9, 3.6.3.19, 3.6.3.18, 3.6.3.17, 3.6.3.23, 3.6.3.22, 3.6.3.21, 3.6.3.20, 3.6.3.27, 3.6.3.26, 3.6.3.25, 3.6.3.24, 3.6.3.29, 3.6.3.28, 3.6.3.30, 3.6.3.2, 3.6.3.34, 3.6.1.5, 3.6.3.3, 3.6.3.33, 3.6.3.32, 3.6.3.4, 3.6.3.31, 3.6.3.5, 3.6.1.8, 3.6.3.38, 3.6.3.6, 3.6.3.37, 3.6.3.7, 3.6.3.36, 3.6.3.8, 3.6.3.35, 3.6.3.9, 3.6.1.15, 3.6.3.39, 3.6.3.41, 3.6.3.40, 3.6.1.3, 3.6.3.1
   ATP + H2O => ADP + H+ + Phosphate  (cytosol)
   Genes: none (spontaneous)

59. Deoxyadenosine kinase, EC 2.7.1.145, 2.7.1.76, 2.7.1.74
   ATP + Deoxyadenosine => ADP + DAMP + H+  (cytosol)
   Genes: WP_040376958.1

60. 5'-nucleotidase (dAMP), EC 3.1.3.89, 3.1.3.5
   DAMP + H2O => Deoxyadenosine + Phosphate  (cytosol)
   Genes: WP_112788087.1 or WP_143333026.1

Genes: WP_143333159.1, WP_143333026.1, WP_004635009.1, WP_040376958.1, WP_143333116.1, WP_004635806.1, WP_111949128.1, WP_143332966.1, WP_143333742.1, WP_004634731.1, WP_112787483.1, WP_040376840.1, WP_111949202.1, WP_143333243.1, WP_111973827.1, WP_143333909.1, WP_004636717.1, WP_111950634.1, WP_040376904.1, WP_004635596.1, WP_112788087.1, WP_112788284.1, WP_143332953.1, WP_143333288.1, WP_143333176.1, WP_112790127.1, WP_004636113.1, WP_004635767.1, WP_004635433.1, WP_004635878.1, WP_040377069.1, WP_004635429.1, WP_143333802.1, WP_143333860.1, WP_004635545.1, WP_004636939.1